EC 2.7.1.6: galactokinase (BRENDA) (part 3 of 4)
Reaction: ATP + alpha-D-galactose = ADP + alpha-D-galactose 1-phosphate

Protein in Escherichia coli: studied in [Vorgias 1991, Schlesinger 1977, Yang 2005, Hoffmeister 2004]; K-12 [Yang 2003]
Substrates and products in Escherichia coli: ATP + D-galactose -> ADP + alpha-D-galactose 1-phosphate [Vorgias 1991, Schlesinger 1977, Yang 2003, Yang 2005, Hoffmeister 2004]; ATP + 2-amino-2-deoxy-D-galactose -> ADP + 2-amino-2-deoxy-D-galactose 1-phosphate [Yang 2003]; ATP + 2-deoxy-D-galactose -> ADP + 2-deoxy-D-galactose 1-phosphate [Yang 2003]; ATP + 3-deoxy-3-methyl-D-galactose -> ADP + 3-deoxy-3-methyl-D-galactose 1-phosphate [Yang 2003]; ATP + 6-deoxy-D-galactose -> ADP + 6-deoxy-D-galactose 1-phosphate [Yang 2003]; no tolerance for C-4 changes in the substrate [Yang 2003]; ATP + D-glucose -> ADP + alpha-D-glucose 1-phosphate [Yang 2005]; ATP + L-altrose -> ADP + L-altrose 1-phosphate [Yang 2005]; ATP + 2-deoxy-D-galactose -> ADP + 2-deoxy-alpha-D-galactose 1-phosphate [Hoffmeister 2004]; ATP + 4-deoxy-D-galactose -> ADP + 4-deoxy-alpha-D-galactose 1-phosphate (substrate only for mutants Y223F, Y223W) [Hoffmeister 2004]; ATP + 6-deoxy-D-galactose -> ADP + 6-deoxy-alpha-D-galactose 1-phosphate [Hoffmeister 2004]; ATP + D-galactosamine -> ADP + D-galactosamine 1-phosphate [Hoffmeister 2004]; ATP + D-talose -> ADP + alpha-D-talose 1-phosphate (substrate only for mutants Y223F, Y223W) [Hoffmeister 2004]; ATP + L-glucose -> ADP + alpha-L-glucose 1-phosphate (substrate only for mutants Y223F, Y223W) [Hoffmeister 2004]
KM in Escherichia coli: 2.1 mM for D-galactose [Yang 2003]; 2.5 mM for ATP [Yang 2003]; 2.9 mM for 2-amino-deoxy-D-galactose [Yang 2003]; 3.6 mM for 2-deoxy-D-galactose [Yang 2003]; 4.9 mM for 6-deoxy-D-galactose [Yang 2003]; 6.4 mM for 3-deoxy-3--methyl-D-galactose [Yang 2003]; 2.09 mM for D-galactose (wild-type, 37°C) [Yang 2005]; 2.57 mM for D-glucose (mutant M173L, 37°C) [Yang 2005]; 4.02 mM for D-glucose (mutant M173L/Y371H, 37°C) [Yang 2005]; 4.59 mM for D-galactose (mutant M173L/Y371H, 37°C) [Yang 2005]; 5.62 mM for D-galactose (mutant Y371H, 37°C) [Yang 2005]; 5.87 mM for D-galactose (mutant M173L, 37°C) [Yang 2005]; 6.04 mM for L-altrose (mutant Y371H, 37°C) [Yang 2005]; 6.28 mM for L-altrose (mutant M173L/Y371H, 37°C) [Yang 2005]; 1.78 mM for ATP (mutant Y223W) [Hoffmeister 2004]; 2.24 mM for ATP (wild-type) [Hoffmeister 2004]; 3.58 mM for ATP (mutant Y223F) [Hoffmeister 2004]; 4.46 mM for D-galactose (mutant Y223F) [Hoffmeister 2004]; 5.2 mM for D-galactose (wild-type) [Hoffmeister 2004]; 5.63 mM for D-galactose (mutant Y223W) [Hoffmeister 2004]
kcat in Escherichia coli: 0.0483 s-1 for 6-deoxy-D-galactose [Yang 2003]; 0.085 s-1 for 3-deoxy-3-methyl-D-galactose [Yang 2003]; 0.195 s-1 for 2-amino-deoxy-D-galactose [Yang 2003]; 0.5 s-1 for 2-deoxy-D-galactose [Yang 2003]
Specific activity in Escherichia coli: 0.61 µmol/min/mg (mutant Y223H) [Hoffmeister 2004]; 0.63 µmol/min/mg (mutant Y223R) [Hoffmeister 2004]; 0.65 µmol/min/mg (mutant Y223L) [Hoffmeister 2004]; 0.87 µmol/min/mg (mutant Y223W) [Hoffmeister 2004]; 23.42 µmol/min/mg (mutant Y223F) [Hoffmeister 2004]; 23.5 µmol/min/mg (wild-type) [Hoffmeister 2004]
Variants in Escherichia coli: M173L (moderate activity on D-glucose, wider substrate specificity than wild-type) [Yang 2005]; M173L/Y371H (acts on additional substrates such as 4-azido-4-deoxy-D-galactose, 6-ido-6-deoxy-D-galactose, 6-chloro-6-deoxy-D-galactose, 6-bromo-6-deoxy-D-galactose, 4-deoxy-D-galactose, 6-thio-6-deoxy-D-galactose, 6-thio-6-deoxy-D-glucose, 6-azido-6-deoxy-D-glucose) [Yang 2005]; Y371H (wider substrate specificity than wild-type) [Yang 2005]; all exchanges for D37 are detrimental to the enzyme [Hoffmeister 2004]; Y223F (activity similar to wild-type, converts additional substrates L-glucose, D-talose, 4-deoxy-D-galactose, less active on D-galactosamine than wild-type) [Hoffmeister 2004]; Y223H (significant reduction in activity) [Hoffmeister 2004]; Y223L (significant reduction in activity) [Hoffmeister 2004]; Y223R (significant reduction in activity) [Hoffmeister 2004]; Y223W (significant reduction in activity, converts additional substrates L-glucose, D-talose, 4-deoxy-D-galactose, with less efficiency than mutant Y223F, less active on D-galactosamine than wild-type) [Hoffmeister 2004]
Molecular weight in Escherichia coli: determination of Leloir pathway [Schlesinger 1977]
Cloning in Escherichia coli: overexpression in Escherichia coli [Vorgias 1991]; gene from Escherichia coli K-12 is subcloned into pET-15b vector and overexpressed in BL21 cells [Yang 2003]
Application in Escherichia coli: synthesis (enzyme mutant Y371H/M173L, substrate range is much wider than wild-type, generation of unnatural sugar 1-phosphates) [Yang 2005]

Protein in Bifidobacterium longum subsp. infantis: studied in [Li 2012]
Substrates and products in Bifidobacterium longum subsp. infantis: ATP + 2-deoxy-D-galactose -> ADP + 2-deoxy-alpha-D-galactose 1-phosphate (substrate: 2-deoxygalactose, specific activity: 99.7 micromol/min/mg) [Li 2012]; ATP + 6-deoxy-D-galactose -> ADP + 6-deoxy-alpha-D-galactose 1-phosphate (substrate: 6-deoxygalactose, specific activity: 0.0781 micromol/min/mg) [Li 2012]; ATP + D-galactosamine -> ADP + alpha-D-galactosamine 1-phosphate (substrate: D-galactosamine, specific activity: 12.5 micromol/min/mg) [Li 2012]; ATP + D-galactose -> ADP + alpha-D-galactose 1-phosphate (substrate: ATP, specific activity: 137 micromol/min/mg) [Li 2012]; ATP + D-galactose -> ADP + alpha-D-galactose 1-phosphate (substrate: D-galactose, specific activity: 158 micromol/min/mg) [Li 2012]; ATP + D-galacturonic acid -> ADP + alpha-D-galacturonic acid 1-phosphate (substrate: galacturonic acid, specific activity: 0.09 micromol/min/mg) [Li 2012]; CTP + D-galactose -> CDP + alpha-D-galactose 1-phosphate (substrate: CTP, specific activity: 0.551 micromol/min/mg) [Li 2012]; dATP + D-galactose -> dADP + alpha-D-galactose 1-phosphate (substrate: dATP, specific activity: 138 micromol/min/mg) [Li 2012]; dCTP + D-galactose -> dCDP + alpha-D-galactose 1-phosphate (substrate: dCTP, specific activity: 0.931 micromol/min/mg) [Li 2012]; dGTP + D-galactose -> dGDP + alpha-D-galactose 1-phosphate (substrate: dGTP, specific activity: 31.9 micromol/min/mg) [Li 2012]; dTTP + D-galactose -> ? (substrate: dTTP, specific activity: 2.5 micromol/min/mg) [Li 2012]; dUTP + D-galactose -> dUDP + alpha-D-galactose 1-phosphate (substrate: dUTP, specific activity: 1.5 micromol/min/mg) [Li 2012]; GTP + D-galactose -> GDP + alpha-D-galactose 1-phosphate (substrate: GTP, specific activity: 28.5 micromol/min/mg) [Li 2012]; ITP + D-galactose -> IDP + alpha-D-galactose 1-phosphate (substrate: ITP, specific activity: 15.7 micromol/min/mg) [Li 2012]; UTP + D-galactose -> UDP + alpha-D-galactose 1-phosphate (substrate: UTP, specific activity: 0.52 micromol/min/mg) [Li 2012]
Metals and ions in Bifidobacterium longum subsp. infantis: Mg2+ (required) [Li 2012]; Mn2+ (can partly substitute Mg2+, with the reduction of the activity by about 21%) [Li 2012]
KM in Bifidobacterium longum subsp. infantis: 0.895 mM for D-galactose (pH 8, 37°C) [Li 2012]; 2.46 mM for ATP (pH 8, 37°C) [Li 2012]
kcat in Bifidobacterium longum subsp. infantis: 146 s-1 for ATP (pH 8, 37°C) [Li 2012]; 146 s-1 for D-galactose (pH 8, 37°C) [Li 2012]
kcat/KM in Bifidobacterium longum subsp. infantis: 59.5 mM-1 s-1 for ATP (pH 8, 37°C) [Li 2012]; 164 mM-1 s-1 for D-galactose (pH 8, 37°C) [Li 2012]
Specific activity in Bifidobacterium longum subsp. infantis: 0.0781 µmol/min/mg (substrate: ATP + 6-deoxy-D-galactose, pH 8, 37°C) [Li 2012]; 0.09 µmol/min/mg (substrate: ATP + D-galacturonic acid, pH 8, 37°C) [Li 2012]; 0.52 µmol/min/mg (substrate: UTP + D-galactose, pH 8, 37°C) [Li 2012]; 0.551 µmol/min/mg (substrate: CTP + D-galactose, pH 8, 37°C) [Li 2012]; 0.931 µmol/min/mg (substrate: dCTP + D-galactose, pH 8, 37°C) [Li 2012]; 1.5 µmol/min/mg (substrate: dUTP + D-galactose, pH 8, 37°C) [Li 2012]; 2.5 µmol/min/mg (substrate: dTTP + D-galactose, pH 8, 37°C) [Li 2012]; 12.5 µmol/min/mg (substrate: ATP + D-galactosamine, pH 8, 37°C) [Li 2012]; 15.7 µmol/min/mg (substrate: ITP + D-galactose, pH 8, 37°C) [Li 2012]; 28.5 µmol/min/mg (substrate: GTP + D-galactose, pH 8, 37°C) [Li 2012]; 31.9 µmol/min/mg (substrate: dGTP + D-galactose, pH 8, 37°C) [Li 2012]; 99.7 µmol/min/mg (substrate: ATP + 2-deoxy-D-galactose, pH 8, 37°C) [Li 2012]; 137 µmol/min/mg (substrate: ATP + D-galactose, pH 8, 37°C) [Li 2012]; 138 µmol/min/mg (substrate: dATP + D-galactose, pH 8, 37°C) [Li 2012]; 158 µmol/min/mg (substrate: ATP + D-galactose, pH 8, 37°C) [Li 2012]
Molecular weight in Bifidobacterium longum subsp. infantis: 45000 Da (SDS-PAGE) [Li 2012]
pH optimum in Bifidobacterium longum subsp. infantis: 8 (assay at) [Li 2012]; 8.5 (optimal pH) [Li 2012]
pH range in Bifidobacterium longum subsp. infantis: 7-9 (enzyme keeps over 60% of maximal activity) [Li 2012]
Temperature optimum in Bifidobacterium longum subsp. infantis: 37 °C (assay at) [Li 2012]; 55 °C (highest activity) [Li 2012]
Thermal stability in Bifidobacterium longum subsp. infantis: 4-30 °C (only 20% of maximal activity) [Li 2012]; 65 °C (over 76% of maximal activity) [Li 2012]
Cloning in Bifidobacterium longum subsp. infantis: expressed in Escherichia coli [Li 2012]
Purification in Bifidobacterium longum subsp. infantis: using Ni-NTA chromatography [Li 2012]
Names used in Bifidobacterium longum subsp. infantis: BiGalK [Li 2012]; galactokinase [Li 2012]

Protein in Bifidobacterium bifidum: studied in [Lee 1980, Lee 1977]
Substrates and products in Bifidobacterium bifidum: ATP + D-galactose -> ADP + alpha-D-galactose 1-phosphate (very strict substrate specificity for galactose and ATP) [Lee 1980, Lee 1977]
Metals and ions in Bifidobacterium bifidum: Co2+ (can partially replace for Mg2+) [Lee 1980]; Mg2+ (required) [Lee 1980]; Mn2+ (can partially replace for Mg2+) [Lee 1980]; Zn2+ (can partially replace for Mg2+) [Lee 1980]; Mg2+ (divalent cation required, half-maximal velocity is 2.2 mM) [Lee 1977]; Mn2+ [Lee 1977]
Inhibitors (-) in Bifidobacterium bifidum: ADP (competitive with respect to ATP, uncompetitive with respect to galactose) [Lee 1980]; Hg2+ (0.5 mM HgCl2, complete inhibition, activity is completely restored by 1 mM dithiothreitol) [Lee 1980, Lee 1977]; PCMB (0.1 mM, complete inhibition, activity is completely restored by 1 mM dithiothreitol) [Lee 1980, Lee 1977]; NEM (2.0 mM, 12% inhibition) [Lee 1977]
Ki in Bifidobacterium bifidum: 2.6 mM for ADP (pH 8.7, 25°C) [Lee 1980]
KM in Bifidobacterium bifidum: 0.45 mM for ATP (pH 8.7, 25°C) [Lee 1980]; 1.85 mM for D-galactose (pH 8.7, 25°C) [Lee 1980]; 0.167 mM for ATP (pH 7.5, 25°C) [Lee 1977]; 1.11 mM for D-galactose (pH 7.5, 25°C) [Lee 1977]
Specific activity in Bifidobacterium bifidum: 318 µmol/min/mg [Lee 1980]
Subunits in Bifidobacterium bifidum: monomer (1 * 48000, SDS-PAGE) [Lee 1977]
Molecular weight in Bifidobacterium bifidum: 46000 Da (gel filtration, calculation from sedimentation and diffusion data) [Lee 1980]; 47000 Da (gel filtration) [Lee 1977]; 48000 Da (1 * 48000, SDS-PAGE) [Lee 1977]
pH optimum in Bifidobacterium bifidum: 6.5-7.5 [Lee 1980]; 6 [Lee 1977]
pH range in Bifidobacterium bifidum: 5.5-8 (pH 5.5: about 60% of maximal activity, pH 8.0: about 70% of maximal activity, potassium phosphate buffer) [Lee 1977]
Temperature optimum in Bifidobacterium bifidum: 45 °C [Lee 1977]
Temperature range in Bifidobacterium bifidum: 20-60 °C (20°C: about 30% of maximal activity, 60°C: about 40% of maximal activity) [Lee 1977]
pH stability in Bifidobacterium bifidum: 4 (very labile below) [Lee 1980]; 4.5 (37°C, 10 min, about 20% loss of activity) [Lee 1980]; 6 (stable above) [Lee 1980]
Thermal stability in Bifidobacterium bifidum: 40 °C (pH 7.5, 10 min, stable up to) [Lee 1980]; 60 °C (10 min, 50% loss of activity) [Lee 1980]; 70 °C (10 min, complete loss of activity without dithiothreitol) [Lee 1980]; 90 °C (10 min, in presence of 2 mM dithiothreitol or dithioerythritol, 50% loss of activity) [Lee 1980]; 60 °C (10 min, 20% loss of activity) [Lee 1977]; 90 °C (10 min, 10 mM dithiothreitol, stable) [Lee 1977]; 95 °C (20 min, 2 mM dithiothreitol, 60% loss of activity) [Lee 1977]
Storage in Bifidobacterium bifidum: -20°C, 50% loss of activity after 1 months [Lee 1977]; 4°C, potassium phosphate buffer, pH 7.5, more than 80% of the initial activity remains after 1 week [Lee 1977]

Protein in Vicia faba: studied in [Dey 1983]
Substrates and products in Vicia faba: ATP + 2-deoxy-D-galactose -> ADP + 2-deoxy-D-galactose 1-phosphate [Dey 1983]; ATP + D-galactosamine -> ADP + D-galactosamine 1-phosphate [Dey 1983]; ATP + D-galactose -> ADP + alpha-D-galactose 1-phosphate [Dey 1983]
Metals and ions in Vicia faba: Ca2+ (divalent cation required, 7% of the activation with Mg2+) [Dey 1983]; Co2+ (divalent cation required, 70% of the activation with Mg2+) [Dey 1983]; Mg2+ (divalent cation required, Mg2+ is the best activator) [Dey 1983]; Mn2+ (divalent cation required, 40% of the activation with Mg2+) [Dey 1983]; Ni2+ (divalent cation required, 15% of the activation with Mg2+) [Dey 1983]
Inhibitors (-) in Vicia faba: 3-mercaptoethanol [Dey 1983]; ADP [Dey 1983]; alpha-D-galactose 1-phosphate [Dey 1983]; Cu2+ (1 mM, complete inhibition) [Dey 1983]; D-galactose 1-phosphate [Dey 1983]; Hg2+ (1 mM, complete inhibition) [Dey 1983]; iodoacetamide (0.05 mM, complete inactivation) [Dey 1983]; NEM (0.05 mM, complete inactivation) [Dey 1983]; PCMB (0.005 mM, complete inactivation) [Dey 1983]; Zn2+ (1 mM, complete inhibition) [Dey 1983]
Ki in Vicia faba: 3.5 mM for D-galactose 1-phosphate (pH 7.3, 25°C, competitive inhibition with galactose as the variable substrate) [Dey 1983]; 4.8 mM for ADP (pH 7.3, 25°C, non-competitive with respect to ATP) [Dey 1983]; 8.5 mM for ADP (non-competitive with respect to galactose) [Dey 1983]
KM in Vicia faba: 0.5 mM for D-galactose (pH 7.3, 25°C) [Dey 1983]; 1.2 mM for D-galactosamine (pH 7.3, 25°C) [Dey 1983]; 1.5 mM for ATP (pH 7.5, 25°C) [Dey 1983]; 2.2 mM for 2-deoxy-D-galactose (pH 7.5, 25°C) [Dey 1983]
Specific activity in Vicia faba: 2.258 µmol/min/mg [Dey 1983]
Source tissue in Vicia faba: seed [Dey 1983]
Subunits in Vicia faba: dimer (2 * 30900, SDS-PAGE) [Dey 1983]
Molecular weight in Vicia faba: 30900 Da (2 * 30900, SDS-PAGE) [Dey 1983]; 60000 Da (gel filtration) [Dey 1983]
pH optimum in Vicia faba: 7.3 [Dey 1983]
pI in Vicia faba: 5.3 (isoelectric focusing) [Dey 1983]
pH stability in Vicia faba: 4.5-6.5 (25°C, 30 min, stable) [Dey 1983]
Thermal stability in Vicia faba: 20-45 °C (pH 7.3, 50 mM phosphate buffer, 10 mM 2-mercaptoethanol, 5% glycerol, 60 min, stable) [Dey 1983]
Storage in Vicia faba: -30°C, stable for 2 months with only 5-10% loss of activity [Dey 1983]

Protein in Lactococcus lactis: var. Lactis [Thoden 2003]; studied in [Reinhardt 2013]
Reaction and mechanism in Lactococcus lactis: ATP + alpha-D-galactose = ADP + alpha-D-galactose 1-phosphate (mechanism of the reaction is sequential in both directions. Residue Asp183 acts as a catalytic base that deprotonates the C1 hydroxyl group of galactose. The pH-kcat profile of the synthesis of galactose 1-phosphate has a pKa of 6.9 likely due to Asp183. The pH-kcat/KGal profile of the reverse reaction lacks a key pKa required for a direct proton transfer mechanism. Arg36 may lower the pKa of the C1 hydroxyl to facilitate deprotonation) [Reinhardt 2013]
Substrates and products in Lactococcus lactis: ATP + D-galactose -> ADP + alpha-D-galactose 1-phosphate [Thoden 2003]; amino acid side chains responsible for anchoring the sugar ligand to the protein include Arg36, Glu42, Asp45, ASp183, and Tyr233 [Thoden 2003]; ADP + alpha-D-galactose 1-phosphate <=> ATP + alpha-D-galactose [Reinhardt 2013]; ATP + alpha-D-galactose <=> ADP + alpha-D-galactose 1-phosphate [Reinhardt 2013]; mechanism of the reaction is sequential in both directions. Residue Asp183 acts as a catalytic base that deprotonates the C1 hydroxyl group of galactose. The pH-kcat profile of the synthesis of galactose 1-phosphate has a pKa of 6.9 likely due to Asp183. The pH-kcat/KGal profile of the reverse reaction lacks a key pKa required for a direct proton transfer mechanism. Arg36 may lower the pKa of the C1 hydroxyl to facilitate deprotonation [Reinhardt 2013]
KM in Lactococcus lactis: 0.018 mM for ATP (mutant R36K, pH 8.0, 24°C) [Reinhardt 2013]; 0.053 mM for ATP (wild-type, pH 8.0, 24°C) [Reinhardt 2013]; 0.14 mM for ATP (mutant R36A, pH 8.0, 24°C) [Reinhardt 2013]; 0.48 mM for alpha-D-galactose (wild-type, pH 8.0, 24°C) [Reinhardt 2013]; 1 mM for alpha-D-galactose (mutant R36K, pH 8.0, 24°C) [Reinhardt 2013]; 1.8 mM for alpha-D-galactose (mutant R36A, pH 8.0, 24°C) [Reinhardt 2013]
kcat in Lactococcus lactis: 0.15 s-1 for alpha-D-galactose (mutant R36A, pH 8.0, 24°C) [Reinhardt 2013]; 0.45 s-1 for alpha-D-galactose (mutant R36K, pH 8.0, 24°C) [Reinhardt 2013]; 11 s-1 for alpha-D-galactose (wild-type, pH 8.0, 24°C) [Reinhardt 2013]
kcat/KM in Lactococcus lactis: 0.081 mM-1 s-1 for alpha-D-galactose (mutant R36A, pH 8.0, 24°C) [Reinhardt 2013]; 0.45 mM-1 s-1 for alpha-D-galactose (mutant R36K, pH 8.0, 24°C) [Reinhardt 2013]; 1 mM-1 s-1 for ATP (mutant R36A, pH 8.0, 24°C) [Reinhardt 2013]; 23 mM-1 s-1 for alpha-D-galactose (wild-type, pH 8.0, 24°C) [Reinhardt 2013]; 25 mM-1 s-1 for ATP (mutant R36K, pH 8.0, 24°C) [Reinhardt 2013]; 207 mM-1 s-1 for ATP (wild-type, pH 8.0, 24°C) [Reinhardt 2013]
Specific activity in Lactococcus lactis: 0.0043 µmol/min/mg (mutant R36K, synthesis of ATP, pH 8.0, 24°C) [Reinhardt 2013]; 0.0067 µmol/min/mg (mutant R36A, synthesis of ATP, pH 8.0, 24°C) [Reinhardt 2013]; 0.08 µmol/min/mg (mutant R36A, synthesis of galactose 1-phosphate, pH 8.0, 24°C) [Reinhardt 2013]; 0.1 µmol/min/mg (mutant R36K, synthesis of galactose 1-phosphate, pH 8.0, 24°C) [Reinhardt 2013]; 0.43 µmol/min/mg (wild-type, synthesis of ATP, pH 8.0, 24°C) [Reinhardt 2013]; 11.5 µmol/min/mg (wild-type, synthesis of galactose 1-phosphate, pH 8.0, 24°C) [Reinhardt 2013]
Variants in Lactococcus lactis: D183A (inactive) [Reinhardt 2013]; D183N (inactive) [Reinhardt 2013]; R36A (100fold decrease in activity) [Reinhardt 2013]; R36N (100fold decrease in activity) [Reinhardt 2013]
Crystal structure in Lactococcus lactis: hanging drop method of vapor diffusion, wild-type and selenomethionine-labeled galactokinase [Thoden 2003]
Cloning in Lactococcus lactis: expression in Escherichia coli [Thoden 2003]

Protein in Leminorella grimontii: A0A085HKM4 [Huang 2018]
Substrates and products in Leminorella grimontii: ATP + 3-deoxy-3-fluorogalactose -> ADP + 3-deoxy-3-fluorogalactose 1-phosphate (27% conversion) [Huang 2018]; ATP + 3-deoxy-D-galactose -> ADP + 3-deoxy-D-galactose 1-phosphate (19% conversion) [Huang 2018]; ATP + 4-deoxy-4-fluorogalactose -> ADP + 4-deoxy-4-fluorogalactose 1-phosphate (21% conversion) [Huang 2018]; ATP + 6-deoxy-6-fluorogalactose -> ADP + 6-deoxy-6-fluorogalactose 1-phosphate (28% conversion) [Huang 2018]; ATP + 6-deoxy-D-galactose -> ADP + 6-deoxy-D-galactose 1-phosphate (57% conversion) [Huang 2018]; ATP + alpha-D-galactose -> ADP + alpha-D-galactose 1-phosphate (72% conversion) [Huang 2018]; ATP + D-galactosamine -> ADP + alpha-D-galactosamine 1-phosphate (68% conversion) [Huang 2018]; ATP + D-talose -> ADP + alpha-D-talose 1-phosphate (41% conversion) [Huang 2018]
Metals and ions in Leminorella grimontii: Ca2+ (activates) [Huang 2018]; Fe2+ (activates) [Huang 2018]; Mg2+ (activates. Optimum Mg2+ concentration is around 1 mm, with a very modest decrease in activity as the Mg2+ concentration increases) [Huang 2018]; Ni2+ (activates) [Huang 2018]
Inhibitors (-) in Leminorella grimontii: Cu2+ [Huang 2018]; EDTA [Huang 2018]; Zn2+ [Huang 2018]
KM in Leminorella grimontii: 1.3 mM for alpha-D-galactose (pH 9.0, 50°C) [Huang 2018]; 1.5 mM for ATP (pH 9.0, 50°C) [Huang 2018]
kcat in Leminorella grimontii: 2-3.7 s-1 for alpha-D-galactose (pH 9.0, 50°C) [Huang 2018]; 21.3 s-1 for ATP (pH 9.0, 50°C) [Huang 2018]
kcat/KM in Leminorella grimontii: 18.1 mM-1 s-1 for alpha-D-galactose (pH 9.0, 50°C) [Huang 2018]; 32.9 mM-1 s-1 for ATP (pH 9.0, 50°C) [Huang 2018]
Subunits in Leminorella grimontii: x * 40000, SDS-PAGE [Huang 2018]; x * 42000, calculated from sequence [Huang 2018]
Molecular weight in Leminorella grimontii: 40000 Da (SDS-PAGE) [Huang 2018]
pH optimum in Leminorella grimontii: 9 [Huang 2018]
pH range in Leminorella grimontii: 7-10 (pH 7.0: about 65% of maximal activity, pH 10.0: about 90% of maximal activity) [Huang 2018]
Temperature optimum in Leminorella grimontii: 50 °C [Huang 2018]
Temperature range in Leminorella grimontii: 15-60 °C (15°C: about 55% of maximal activity, 60°C: about 70% of maximal activity) [Huang 2018]
Cloning in Leminorella grimontii: expression in Escherichia coli [Huang 2018]
Application in Leminorella grimontii: synthesis (LgGalK and galactose oxidase variant M1 are combined in a one-pot, two-step system to synthesize 6-oxogalactose-1-phosphate and 6-oxo-2-fluorogalactose-1-phosphate, which are subsequently used to produce a panel of 30 substituted 6-aminogalactose-1-phosphate derivatives by chemical reductive amination in a one-pot, three-step chemoenzymatic process) [Huang 2018]
Names used in Leminorella grimontii: GALK [Huang 2018]

Protein in Sus scrofa: studied in [Ballard 1975]
Substrates and products in Sus scrofa: ATP + 2-deoxy-D-galactose -> ADP + 2-deoxy-D-galactose 1-phosphate [Ballard 1975]; ATP + alpha-D-galactose -> ADP + alpha-D-galactose 1-phosphate [Ballard 1975]; ATP + D-galactosamine -> ADP + D-galactosamine 1-phosphate [Ballard 1975]; ATP + D-galactose -> ADP + alpha-D-galactose 1-phosphate [Ballard 1975]; deoxy-ATP + D-galactose -> deoxyADP + alpha-D-galactose 1-phosphate [Ballard 1975]
Metals and ions in Sus scrofa: Ca2+ (divalent cations activity in the order of decreasing efficiency: Mn2+, Mg2+, Ca2+, Fe2+) [Ballard 1975]; Co2+ (divalent cations activate in the order of decreasing efficiency: Mn2+, Mg2+, Ca2+, Fe2+) [Ballard 1975]; Fe2+ (divalent cations activity in the order of decreasing efficiency: Mn2+, Mg2+, Ca2+, Fe2+) [Ballard 1975]; Mg2+ (divalent cations activate in the order of decreasing efficiency: Mn2+, Mg2+, Ca2+, Fe2+) [Ballard 1975]; Mn2+ (divalent cations activate in the order of decreasing efficiency: Mn2+, Mg2+, Ca2+, Fe2+) [Ballard 1975]
Activators (+) in Sus scrofa: 2-mercaptoethanol (5 mM, 2-4fold stimulation) [Ballard 1975]; cysteine (5 mM, 2-4fold stimulation) [Ballard 1975]; dithiothreitol (5 mM, 2-4fold stimulation) [Ballard 1975]; glutathione (5 mM, 2-4fold stimulation) [Ballard 1975]
Inhibitors (-) in Sus scrofa: ADP (competitive inhibitor of MgATP2-) [Ballard 1975]; alpha-D-galactose 1-phosphate (noncompetitive inhibitor of galactose) [Ballard 1975]; galactose (above 1 mM) [Ballard 1975]; Mg2+ (free Mg2+ is a competitive inhibitor of MgATP2-) [Ballard 1975]; PCMB [Ballard 1975]
Ki in Sus scrofa: 0.2 mM for ADP [Ballard 1975]; 25 mM for Mg2+ [Ballard 1975]
KM in Sus scrofa: 0.17 mM for ATP (pH 7.8) [Ballard 1975]; 0.17 mM for ATP (ATP in form of MgATP2-) [Ballard 1975]; 0.58 mM for D-galactose (pH 7.8) [Ballard 1975]
Source tissue in Sus scrofa: liver (of 2-week-old piglets. Activities in livers of fetal or suckling mammals and decreases at weaning so that the activity in adults is between 10 and 20% of the maximum attained during development) [Ballard 1975]
pH optimum in Sus scrofa: 7.5-8 (in Tris or triethanolamine buffer) [Ballard 1975]
Storage in Sus scrofa: 0°C, galactokinase suspension in saturated (NH4)2SO4 retains at least 80% of its activity after 1 week [Ballard 1975]

Protein in Trypanosoma cruzi: Tc00.1047053507001.110 (Q4DF18), Tc00.1047053510667.120 (Q4DFH6) (Tc00.1047053507001.110 (Q4DF18): isoform Galk1; Tc00.1047053510667.120 (Q4DFH6): isoform GALK2) [Lobo-Rojas 2016]
Substrates and products in Trypanosoma cruzi: ATP + D-galactose -> ADP + D-galactose 1-phosphate [Lobo-Rojas 2016]
Metals and ions in Trypanosoma cruzi: Mg2+ (most effective divalent cation) [Lobo-Rojas 2016]; Mn2+ (62% of the activity with Mg2+) [Lobo-Rojas 2016]; divalent cation required [Lobo-Rojas 2016]
Activators (+) in Trypanosoma cruzi: KCl (50-100 mM, about 80% increase in activity) [Lobo-Rojas 2016]
Inhibitors (-) in Trypanosoma cruzi: ATP (isoform GalK2; isoform GalK2) [Lobo-Rojas 2016]; NaCl (50500 mM, the enzymatic activity decreases approximately 40%60%, respectively; 50500 mM, the enzymatic activity decreases approximately 40%60%, respectively) [Lobo-Rojas 2016]
Ki in Trypanosoma cruzi: 0.41 mM for ATP (isoform GalK2, pH 8.6, temperature not specified in the publication) [Lobo-Rojas 2016]
KM in Trypanosoma cruzi: 0.091 mM for D-galactose (pH 8.6, temperature not specified in the publication) [Lobo-Rojas 2016]; 0.1 mM for ATP (pH 8.6, temperature not specified in the publication) [Lobo-Rojas 2016]; 0.108 mM for D-galactose (pH 8.6, temperature not specified in the publication) [Lobo-Rojas 2016]; 0.36 mM for ATP (pH 8.6, temperature not specified in the publication) [Lobo-Rojas 2016]
kcat in Trypanosoma cruzi: 0.38 s-1 for D-galactose (pH 8.6, temperature not specified in the publication) [Lobo-Rojas 2016]
kcat/KM in Trypanosoma cruzi: 3.5 mM-1 s-1 for D-galactose (pH 8.6, temperature not specified in the publication) [Lobo-Rojas 2016]
Localisation in Trypanosoma cruzi: glycosome (both isoforms GalK1 and GalK2) [Lobo-Rojas 2016]
Source tissue in Trypanosoma cruzi: epimastigote (expression of both isoforms GalK1 and GalK2) [Lobo-Rojas 2016]; trypomastigote (expression of both isoforms GalK1 and GalK2) [Lobo-Rojas 2016]
Subunits in Trypanosoma cruzi: monomer (1 * 51300, calculated, 1 * 50000, SDS-PAGE) [Lobo-Rojas 2016]; monomer (1 * 51900, calculated, 1 * 50000, SDS-PAGE) [Lobo-Rojas 2016]
Molecular weight in Trypanosoma cruzi: 50000 Da (gel filtration, both isoforms GalK1 and GalK2) [Lobo-Rojas 2016]; 51300 Da [Lobo-Rojas 2016]; 51900 Da [Lobo-Rojas 2016]
pH optimum in Trypanosoma cruzi: 7.5-9.5 [Lobo-Rojas 2016]; 7.5-9.5 (isoform GalK1) [Lobo-Rojas 2016]
Cloning in Trypanosoma cruzi: expression in Escherichia coli [Lobo-Rojas 2016]
Names used in Trypanosoma cruzi: CLB.507001.110 [Lobo-Rojas 2016]; CLB.510667.120 [Lobo-Rojas 2016]

Protein in Streptomyces coelicolor: galK (Q9K3S8) [Keenan 2019]
Natural substrates and products in Streptomyces coelicolor: ATP + alpha-D-galactose -> ADP + alpha-D-galactose 1-phosphate (involved in Leloir pathway) [Keenan 2019]
Substrates and products in Streptomyces coelicolor: ATP + 3-deoxy-D-galactose -> ADP + 3-deoxy-D-galactose 1-phosphate (85% conversion after 2 h under optimised conditions) [Keenan 2019]; ATP + alpha-D-galactose -> ADP + alpha-D-galactose 1-phosphate (91% conversion after 2 h under optimised conditions) [Keenan 2019]; ATP + D-galactosamine -> ADP + D-galactosamine 1-phosphate (87% conversion after 2 h under optimised conditions) [Keenan 2019]; ATP + L-arabinose -> ADP + L-arabinose 1-phosphate (10% conversion after 2 h under optimised conditions) [Keenan 2019]; ATP + N-acetyl-D-galactosamine -> ADP + N-acetyl-alpha-D-galactosamine 1-phosphate (40% conversion after 2 h under optimised conditions) [Keenan 2019]
Metals and ions in Streptomyces coelicolor: Mg2+ (5 mM, required) [Keenan 2019]; Zn2+ (5 mM, slight activation) [Keenan 2019]
Inhibitors (-) in Streptomyces coelicolor: Ca2+ (5 mM) [Keenan 2019]; Cu2+ (5 mM) [Keenan 2019]; EDTA (5 mM) [Keenan 2019]; Mn2+ (5 mM) [Keenan 2019]; Ni2+ (5 mM) [Keenan 2019]
KM in Streptomyces coelicolor: 0.035 mM for ATP (pH 7.4, 37°C) [Keenan 2019]; 0.627 mM for alpha-D-galactose (pH 7.4, 37°C) [Keenan 2019]
kcat in Streptomyces coelicolor: 1.35 s-1 for ATP (pH 7.4, 37°C) [Keenan 2019]; 1.35 s-1 for alpha-D-galactose (pH 7.4, 37°C) [Keenan 2019]
kcat/KM in Streptomyces coelicolor: 2.15 mM-1 s-1 for alpha-D-galactose (pH 7.4, 37°C) [Keenan 2019]; 38.9 mM-1 s-1 for ATP (pH 7.4, 37°C) [Keenan 2019]
pH optimum in Streptomyces coelicolor: 4-10 [Keenan 2019]
pH range in Streptomyces coelicolor: 4-10 (pH 4.0: about 90% of maximal activity, pH 10.0: about 90% of maximal activity) [Keenan 2019]
Temperature optimum in Streptomyces coelicolor: 45 °C [Keenan 2019]
Temperature range in Streptomyces coelicolor: 5-50 °C (5°C: about 60% of maximal activity, 55°C: about 50% of maximal activity) [Keenan 2019]
Cloning in Streptomyces coelicolor: overexpression in Escherichia coli [Keenan 2019]
Names used in Streptomyces coelicolor: GALK [Keenan 2019]; SCO3136 [Keenan 2019]

Protein in Tetrahymena thermophila: studied in [Lavine 1982]
Substrates and products in Tetrahymena thermophila: 2'-dATP + D-galactose -> 2'-dADP + alpha-D-galactose 1-phosphate [Lavine 1982]; 3'-dATP + D-galactose -> 3'-dADP + alpha-D-galactose 1-phosphate [Lavine 1982]; ATP + 2-deoxy-D-galactose -> ADP + 2-deoxy-D-galactose 1-phosphate [Lavine 1982]; ATP + D-galactosamine -> ADP + D-galactosamine 1-phosphate [Lavine 1982]; ATP + D-galactose -> ADP + alpha-D-galactose 1-phosphate [Lavine 1982]
Metals and ions in Tetrahymena thermophila: Co2+ (divalent cation required, in the order of decreasing efficiency: Mg2+, Co2+, Mn2+, Fe2+) [Lavine 1982]; Fe2+ (divalent cation required, in the order of decreasing efficiency: Mg2+, Co2+, Mn2+, Fe2+) [Lavine 1982]; Mg2+ (divalent cation required, in the order of decreasing efficiency: Mg2+, Co2+, Mn2+, Fe2+) [Lavine 1982]; Mn2+ (divalent cation required, in the order of decreasing efficiency: Mg2+, Co2+, Mn2+, Fe2+) [Lavine 1982]
Inhibitors (-) in Tetrahymena thermophila: adenosine-5'-[gamma-thio]triphosphate [Lavine 1982]; ADP [Lavine 1982]; Cd2+ [Lavine 1982]; Cu2+ [Lavine 1982]; Zn2+ [Lavine 1982]
KM in Tetrahymena thermophila: 0.15 mM for ATP (pH 7.5, 37°C) [Lavine 1982]; 0.6 mM for D-galactose (pH 7.5, 37°C) [Lavine 1982]
Subunits in Tetrahymena thermophila: dimer (2 * 28000, SDS-PAGE) [Lavine 1982]
Molecular weight in Tetrahymena thermophila: 28000 Da (2 * 28000, SDS-PAGE) [Lavine 1982]; 50000-55000 Da (gel filtration) [Lavine 1982]
pH optimum in Tetrahymena thermophila: 7.8 [Lavine 1982]
pH range in Tetrahymena thermophila: 6.7-8.7 (pH 6.7: about 45% of maximal activity, pH 8.7: about 35% of maximal activity) [Lavine 1982]
Temperature optimum in Tetrahymena thermophila: 41 °C [Lavine 1982]
pI in Tetrahymena thermophila: 5.1 (isoelectric focusing) [Lavine 1982]

References:
[Vorgias 1991] Vorgias, C.E.; Lemaire, H.G.; Wilson, K.S. Overexpression and purification of the galactose operon enzymes from Escherichia coli (1991), Protein Expr. Purif., 2, 330-338.
[Ballard 1975] Ballard, F.J. Galactokinase from pig liver (1975), Methods Enzymol., 42C, 43-47.
[Dey 1983] Dey, P.M. Galactokinase of Vicia faba seeds (1983), Eur. J. Biochem., 136, 155-159.
[Lee 1980] Lee, L.J.; Kinoshita, S.; Kumagai, H.; Tochikura, T. Galactokinase of Bifidobacterium bifidum (1980), Agric. Biol. Chem., 44, 2961-2966.
[Lavine 1982] Lavine, J.E.; Cantlay, E.; Roberts, C.T.; Morse, D.E. Purification and properties of galactokinase from Tetrahymena thermophila (1982), Biochim. Biophys. Acta, 717, 76-85.
[Schlesinger 1977] Schlesinger, D.H.; Schell, M.A.; Wilson, D.B. The NH2-terminal sequences of galactokinase from Escherichia coli and Saccharomyces cerevisiae (1977), FEBS Lett., 83, 45-47.
[Lee 1977] Lee, L.; Kimura, A.; Tochikura, T. Purification and properties of galactokinase from Bifidobacterium bifidum (1977), J. Ferment. Technol., 55, 19-26.
[Yang 2003] Yang, J.; Fu, X.; Jia, Q.; Shen, J.; Biggins, J.B.; Jiang, J.; Zhao, J.; Schmidt, J.J.; Wang, P.G.; Thorson, J.S. Studies on the substrate specificity of Escherichia coli galactokinase (2003), Org. Lett., 5, 2223-2226.
[Thoden 2003] Thoden, J.B.; Holden, H.M. Molecular structure of galactokinase (2003), J. Biol. Chem., 278, 33305-33311.
[Yang 2005] Yang, J.; Fu, X.; Liao, J.; Liu, L.; Thorson, J.S. Structure-based engineering of E. coli galactokinase as a first step toward in vivo glycorandomization (2005), Chem. Biol., 12, 657-664.
[Hoffmeister 2004] Hoffmeister, D.; Thorson, J.S. Mechanistic implications of Escherichia coli galactokinase structure-based engineering (2004), ChemBioChem, 5, 989-992.
[Li 2012] Li, L.; Liu, Y.; Wang, W.; Cheng, J.; Zhao, W.; Wang, P. A highly efficient galactokinase from Bifidobacterium infantis with broad substrate specificity (2012), Carbohydr. Res., 355, 35-39.
[Reinhardt 2013] Reinhardt, L.A.; Thoden, J.B.; Peters, G.S.; Holden, H.M.; Cleland, W.W. pH-rate profiles support a general base mechanism for galactokinase (Lactococcus lactis) (2013), FEBS Lett., 587, 2876-2881.
[Lobo-Rojas 2016] Lobo-Rojas, T.; Gonzalez-Marcano, E.; Valera-Vera, E.; Acosta, H.; Quinones, W.; Burchmore, R.; Concepcion, J.; Caceres, A. Trypanosoma cruzi contains two galactokinases; molecular and biochemical characterization (2016), Parasitol. Int., 65, 472-482.
[Keenan 2019] Keenan, T.; Mills, R.; Pocock, E.; Budhadev, D.; Parmeggiani, F.; Flitsch, S.; Fascione, M. The characterisation of a galactokinase from Streptomyces coelicolor (2019), Carbohydr. Res., 472, 132-137 .
[Huang 2018] Huang, K.; Parmeggiani, F.; Pallister, E.; Huang, C.J.; Liu, F.F.; Li, Q.; Birmingham, W.R.; Both, P.; Thomas, B.; Liu, L.; Voglmeir, J.; Flitsch, S.L. Characterisation of a bacterial galactokinase with high activity and broad substrate tolerance for chemoenzymatic synthesis of 6-aminogalactose-1-phosphate and analogues (2018), ChemBioChem, 19, 388-394 .